probable hydroxyacyl-CoA dehydrogenase (PA3590)

Organism: Pseudomonas aeruginosa PAO1
Location: Cytoplasmic
General function: oxidation-reduction process, fatty acid metabolic process
Specific function: oxidoreductase activity, oxidoreductase activity, acting on the CH-OH group of donors, NAD or NADP as acceptor, coenzyme binding, 3-hydroxyacyl-CoA dehydrogenase activity

Gene Ontology:
Function: oxidoreductase activity; oxidoreductase activity, acting on the CH-OH group of donors, NAD or NADP as acceptor; coenzyme binding; 3-hydroxyacyl-CoA dehydrogenase activity
Process: oxidation-reduction process; fatty acid metabolic process